Organism: Pseudomonas aeruginosa PAO1
Source: Abasy Atlas
Method: natural decomposition of the regulatory network into locally independent modules

Genes:
- aguA: agmatine deiminase
- aguB: N-carbamoylputrescine amidohydrolase
- aguR: transcriptional regulator AguR

Regulatory module: Module M29: putrescine biosynthetic process from arginine
Enriched processes: putrescine biosynthetic process from arginine (GO:0033388, q = 4.1e-04); negative regulation of hydrolase activity (GO:0051346, q = 3.8e-02)
